Pathway figure: Metabolites comparison in post-fermentation stage of manual (mechanized) Chinese Huangjiu (yellow rice wine) based on GC–MS metabolomics
Paper: Metabolites comparison in post-fermentation stage of manual (mechanized) Chinese Huangjiu (yellow rice wine) based on GC–MS metabolomics. Qi Peng, et al. Food Chem X. 2022 Jun 30;14:100324. PMC9108467, F5

Caption: a. Enrichment analysis of differential metabolite pathways after fermentation of manual Huangjiu; b. Metabolic pathway analysis of different metabolites after fermentation of manual Huangjiu.
